Pathway figure: NUB1 and FAT10 Proteins as Potential Novel Biomarkers in Cancer: A Translational Perspective
Paper: NUB1 and FAT10 Proteins as Potential Novel Biomarkers in Cancer: A Translational Perspective. Maria Arshad, et al. Cells. 2021 Sep;10(9):2176. PMC8468723, F3
Candidate Homo sapiens genes, from OCR of the figure and alias matching: GSK3B, PCNA, STAT3

Caption: FAT10 protein actions in cancer development and progression. Chronic inflammation regulates the F adjacent transcript 10 (FAT10) gene expression as well as downstream targets through tissue necrosis factor-α (TNF-α) and Nuclear factor- κB/Signal transducer and activator of transcription 3 (NF-κB/STAT3) pathway, which is responsible for upregulating the FAT10 gene expression. Overexpression of FAT10 further mediates the epithelial–mesenchymal transition (EMT), invasion, proliferation, chromosomal instability, DNA damage repair (DDR) resistance, and apoptosis. This leads to cancer development and progression; Glycogen synthase kinase 3 beta (GSK3β); Proliferating cell nuclear antigen (PCNA); mitotic arrest deficient 2 (MAD2); Tumor protein p53 (p53).
